MNXR177645: RXN0-267.c

Reaction: H(+) (MNXM1) + H2O2 (MNXM732620) + Red-Thioredoxin (MNXM741336) = Ox-Thioredoxin (MNXM729080) + 2 H2O (WATER)
Mass and charge balanced.
Compounds:
- H(+) (MNXM1; mnx:PROTON), H, charge 1, SMILES [H+]
- H2O2 (MNXM732620; chebi:16240), H2O2, charge 0, SMILES [H]OO[H]
- Red-Thioredoxin (MNXM741336; seedM:cpd28060), C10H14N4O4S2*4, charge 0, SMILES [*][NH2+]C(C[S-])C(=O)NC([*])C(=O)NC([*])C(=O)NC(CS)C([*])=O
- Ox-Thioredoxin (MNXM729080; seedM:cpd27735), C10H13N4O4S2*4, charge 1, SMILES [*][NH2+]C1CSSCC(C([*])=O)NC(=O)C([*])NC(=O)C([*])NC1=O
- H2O (WATER; mnx:WATER), H2O, charge 0, SMILES [H]O[H]
EC numbers: 1.11.1.16 (versatile peroxidase)

The same reaction in each source database:
- ModelSEED rxn26026 (RXN0-267.c): H2O2 + Red-Thioredoxin = 2 H2O + Ox-Thioredoxin
